An enzyme

Reaction
* L-leucyl-tRNALeu + L-phenylalanyl-tRNAPhe = tRNALeu + tRNAPhe + cyclo(L-leucyl-L-phenylalanyl)

Reactions in KEGG
* L-Leucyl-tRNA + L-Phenylalanyl-tRNA(Phe) <=> tRNA(Leu) + tRNA(Phe) + Cyclo(L-leucyl-L-phenylalanyl) (R10334)

Substrates
* L-leucyl-tRNA(Leu); L-phenylalanyl-tRNA(Phe)

Products
* tRNA(Leu); tRNA(Phe); cyclo(L-leucyl-L-phenylalanyl)

This enzyme is cyclo(L-leucyl-L-phenylalanyl) synthase.
EC 2.3.2.20
Class: Transferases > Acyltransferases > Aminoacyltransferases
Systematic name: L-leucyl-tRNALeu:L-phenylalanyl-tRNAPhe leucyltransferase (cyclizing)
Also called: AlbC; cFL synthase

Comment
* The reaction proceeds following a ping-pong mechanism forming a covalent intermediate between an active site serine and the L-phenylalanine residue [2]. The protein, found in the bacterium Streptomyces noursei, also forms cyclo(L-phenylalanyl-L-phenylalanyl), cyclo(L-methionyl-L-phenylalanyl), cyclo(L-phenylalanyl-L-tyrosyl) and cyclo(L-methionyl-L-tyrosyl) [1].

Orthologs
* cyclo(L-leucyl-L-phenylalanyl) synthase (albC, K21382)

History
* EC 2.3.2.20 created 2013

References
* Gondry M et al. Cyclodipeptide synthases are a family of tRNA-dependent peptide bond-forming enzymes. Nat Chem Biol 5:414-20 (2009) PMID:19430487
* Sauguet L et al. Cyclodipeptide synthases, a family of class-I aminoacyl-tRNA synthetase-like enzymes involved in non-ribosomal peptide synthesis. Nucleic Acids Res 39:4475-89 (2011) PMID:21296757
